Reaction: Eicosatetranoyl carnitine (MNXM8574) [side 1] = Eicosatetranoyl carnitine (MNXM8574) [side 2]
Mass and charge balanced. Transport between compartments.
Compounds:
- Eicosatetranoyl carnitine (MNXM8574; biggM:eicostetcrn), C27H45NO4, charge 0, SMILES CC/C=C\C/C=C\C/C=C\C/C=C\CCCCCCC(=O)O[C@H](CC(=O)[O-])C[N+](C)(C)C

The same reaction in each source database:
- BiGG: Eicosatetranoyl carnitine [mitochondrion] = Eicosatetranoyl carnitine [cytosol]

Names: Transport into the mitochondria (carnitine)

Source identifiers: BiGG EICOSTETCRNt
MetaNetX MNXR97911
